Reaction class: C1y-C8x:O1a-*:C1y+C2x-C8x+C8x; C1y-C8x:O2a-*:C1y+C2x-C8x+C8y; C2x-C8y:*-N1a:C1y+C2y-C8x+C8y
KEGG reaction class RC02414 (atom-type changes at the reaction centre, the different atoms and the matched atoms)

Substrate-product pairs:
- Anthranilate / Chorismate

Reactions:
- Chorismate + Ammonia <=> Anthranilate + Pyruvate + H2O (R00985)
- Chorismate + L-Glutamine <=> Anthranilate + Pyruvate + L-Glutamate (R00986)

Pathways:
- Phenylalanine, tyrosine and tryptophan biosynthesis (rn00400)
- Phenazine biosynthesis (rn00405)
- Metabolic pathways (rn01100)
- Biosynthesis of secondary metabolites (rn01110)
- Biosynthesis of amino acids (rn01230)

Orthologs:
- anthranilate synthase / indole-3-glycerol phosphate synthase [EC:4.1.3.27 4.1.1.48] (K01656)
- anthranilate synthase component I [EC:4.1.3.27] (K01657)
- anthranilate synthase component II [EC:4.1.3.27] (K01658)
- anthranilate synthase/phosphoribosyltransferase [EC:4.1.3.27 2.4.2.18] (K13497)
- anthranilate synthase / indole-3-glycerol phosphate synthase / phosphoribosylanthranilate isomerase [EC:4.1.3.27 4.1.1.48 5.3.1.24] (K13501)
- anthranilate synthase [EC:4.1.3.27] (K13503)
